Organism: Homo sapiens

Receptors in cell-cell communication lists:
1. FZD4+LRP5: listed by ICELLNET v2; Wnt pathway; PMID 28675177, 30135577

Ligand: NRP